MNXR188645: Phosphatidylglycerolphosphate synthase (18:1(11Z)/16:0)

Reaction: CMP + Phosphatidylglycerophosphate (1-(11Z)-octadecenoyl,2-hexadecanoyl, 18:1(11Z)/16:0) = CDP-1-(9Z)-octadecenoyl,2-hexadecanoyl-sn-glycerol + sn-glycerol 3-phosphate
Not balanced or not checked.

The same reaction in each source database:
- BiGG PGPS18111Z160 (Phosphatidylglycerolphosphate synthase (18:1(11Z)/16:0)): CMP C9H12N3O8P + Phosphatidylglycerophosphate (1-(11Z)-octadecenoyl,2-hexadecanoyl, 18:1(11Z)/16:0) = Glycerol 3-phosphate + CDP-1-(9Z)-octadecenoyl,2-hexadecanoyl-sn-glycerol
- BiGG PGPS18111Z160h (Phosphatidylglycerolphosphate synthase (18:1(11Z)/16:0), chloroplast): CMP C9H12N3O8P + Phosphatidylglycerophosphate (1-(11Z)-octadecenoyl,2-hexadecanoyl, 18:1(11Z)/16:0) = CDP-1-(9Z)-octadecenoyl,2-hexadecanoyl-sn-glycerol + Glycerol 3-phosphate
- ModelSEED rxn35177 (phosphatidylglycerolphosphate synthase (18:1(11Z)/16:0); R_PGPS18111Z160): Glycerol-3-phosphate + CDP-1-(9Z)-octadecenoyl,2-hexadecanoyl-sn-glycerol = CMP + Phosphatidylglycerophosphate (1-(11Z)-octadecenoyl,2-hexadecanoyl, 18:1(11Z)/16:0)
- ModelSEED rxn35178 (phosphatidylglycerolphosphate synthase (18:1(11Z)/16:0), chloroplast; R_PGPS18111Z160h; phosphatidylglycerolphosphate synthase (18:1(11Z)/16:0)): Glycerol-3-phosphate + CDP-1-(9Z)-octadecenoyl,2-hexadecanoyl-sn-glycerol = CMP + Phosphatidylglycerophosphate (1-(11Z)-octadecenoyl,2-hexadecanoyl, 18:1(11Z)/16:0)
